MNXR173016: non-specific serine/threonine protein kinase

Reaction: phosphorylated GarA (MNXM1100279) + ADP (MNXM40333) = GarA (MNXM1100280) + ATP (MNXM3)
Not balanced or not checked.
Compounds:
- phosphorylated GarA (MNXM1100279; sabiorkM:31356)
- ADP (MNXM40333; chebi:456216), C10H12N5O10P2, charge -3, SMILES NC1=NC=NC2=C1N=CN2[C@@H]1O[C@H](COP(=O)([O-])OP(=O)([O-])[O-])[C@@H](O)[C@H]1O
- GarA (MNXM1100280; sabiorkM:31357)
- ATP (MNXM3; chebi:30616), C10H12N5O13P3, charge -4, SMILES NC1=NC=NC2=C1N=CN2[C@@H]1O[C@H](COP(=O)([O-])OP(=O)([O-])OP(=O)([O-])[O-])[C@@H](O)[C@H]1O
EC numbers: 2.7.11.1 (non-specific serine/threonine protein kinase)

The same reaction in each source database:
- SABIO-RK 15245: ATP + GarA = ADP + phosphorylated GarA
